EC 4.1.1.19: arginine decarboxylase (BRENDA) (part 5 of 6)
Reaction: L-arginine = agmatine + CO2

Deka, G.; Bharath, S.R.; Savithri, H.S.; Murthy, M.R.N. Structural studies on the decameric S. typhimurium arginine decarboxylase (ADC) Pyridoxal 5-phosphate binding induces conformational changes (2017), Biochem. Biophys. Res. Commun., 490, 1362-1368 .
Organisms: Salmonella enterica subsp. enterica serovar Typhimurium, Salmonella enterica subsp. enterica serovar Typhimurium 4/74
Protein: E8X9U7 [Salmonella enterica subsp. enterica serovar Typhimurium, Salmonella enterica subsp. enterica serovar Typhimurium 4/74]
Natural substrates and products: L-arginine -> agmatine + CO2 [Salmonella enterica subsp. enterica serovar Typhimurium, Salmonella enterica subsp. enterica serovar Typhimurium 4/74]
Cofactors: pyridoxal 5'-phosphate (PLP, the cofactor binding at the active site induces conformational changes in the enzyme, pyridoxal 5'-phosphate binding is important for substrate binding, the substrate might bind to ADC only after PLP binding) [Salmonella enterica subsp. enterica serovar Typhimurium]
Function: the cofactor binding at the active site induces conformational changes in the enzyme, pyridoxal 5'-phosphate binding is important for substrate binding, the substrate might bind to ADC only after pyridoxal 5'-phosphate binding [Salmonella enterica subsp. enterica serovar Typhimurium]
Subunits: decamer ((alphabeta)5, 10 * 80000, about, recombinant His6-tagged enzyme, SDS-PAGE) [Salmonella enterica subsp. enterica serovar Typhimurium]; a pentamer of dimers, structure of dimer and decamer, overview. unlike the interactions between 5fold related protomers, interactions that stabilize the dimeric structure are not pH-dependent [Salmonella enterica subsp. enterica serovar Typhimurium]
Molecular weight: 800000 Da (about, recombinant enzyme, crystal structure) [Salmonella enterica subsp. enterica serovar Typhimurium]
Crystal structure: purified recombinant His6-tagged apoenzyme without cofactor, microbatch method, mixing of 0.002 ml of 10 mg/ml protein in 25 mM Tris, pH 8.0, and 50 mM NaCl, with 0.002 ml of crystallization solution containing 2.0 M NaCl, 10% PEG 8000, and 25 mM Tris, pH 8.0, and placing under a layer of paraffin and silicone oils (1:1), 20°C, X-ray diffraction structure determination and analysis at 3.1 A resolution, molecular replacement using a polyalanine chain of the Escherichia coli enzyme, PDB ID 2VYC, as search model [Salmonella enterica subsp. enterica serovar Typhimurium]
Cloning: gene adiA, recombinant expression of C-terminally His6-tagged enzyme in Escherichia coli strain BL21(DE3) [Salmonella enterica subsp. enterica serovar Typhimurium]
Purification: recombinant C-terminally His6-tagged enzyme from Escherichia coli strain BL21(DE3) by nickel affinity chromatography, dialysis, and ultrafiltration, to homogeneity [Salmonella enterica subsp. enterica serovar Typhimurium]
Names used: ADC [Salmonella enterica subsp. enterica serovar Typhimurium]; AdiA [Salmonella enterica subsp. enterica serovar Typhimurium]; StADC [Salmonella enterica subsp. enterica serovar Typhimurium]

Wang, S.; Lv, Q.; Yang, Y.; Guo, L.H.; Wan, B.; Ren, X.; Zhang, H. Arginine decarboxylase A novel biological target of mercury compounds identified in PC12 cells (2016), Biochem. Pharmacol., 118, 109-120 .
Organisms: Rattus norvegicus
Natural substrates and products: L-arginine -> agmatine + CO2
Substrates and products: enzyme activity assay using cucurbit[7]uril (CB7) and fluorescent dye acridine orange, overview
Cofactors: pyridoxal 5'-phosphate (PLP, molecular dynamics simulation of PLP binding to ADC, overview)
Inhibitors (-): ethylmercury (54% inhibition at 0.005 mM); Hg2+ (85% inhibition at 0.005 mM); methylmercury (33% inhibition at 0.005 mM); mercury compounds inhibits the enzyme activity but induce the enzyme expression in PC12 cells, molecular mechanism of mercury compounds' neurotoxicity and enzyme inhibition mechanism, molecular dynamics simulation, product-competitive displacement method, method optimization, overview; phenylmercury (72% inhibition at 0.005 mM)
IC50: 0.00000796 mM for methylmercury (pH 6.0, 37°C)
Function: physiological function (arginine decarboxylase (ADC) is a key enzyme in the central agmatinergic system)
Expression: mercury compounds inhibits the enzyme activity but induce the enzyme expression in PC12 cells. The results indicate that ADC inhibition in PC12 cells by the four Hg compounds is due to the loss of enzyme activity, not protein level; up-regulated (0.005 mlM MeHg, EtHg, PhHg and HgCl2 increase the protein expression by 1.23, 1.06, 1.45, and 1.33fold, respectively)
Source tissue: brain; neuron; PC-12 cell
pH optimum: 6 (assay at)
Temperature optimum: 37 °C (assay at)
Cloning: gene ADC, real-time RT-PCR enzyme expression analysis
Names used: ADC

Hong, S.; Son, M.R.; Yun, K.; Lee, W.T.; Park, K.A.; Lee, J.E. Retroviral expression of human arginine decarboxylase reduces oxidative stress injury in mouse cortical astrocytes (2014), BMC Neurosci., 15, 99 .
Organisms: Homo sapiens
Natural substrates and products: L-arginine -> agmatine + CO2
Function: physiological function (agmatine, an endogenous polyamine catalyzed from L-arginine by arginine decarboxylase (ADC), is a neuromodulator that protects neurons/glia against various injuries. Agmatine, is naturally found in the mammalian central nervous system (CNS) and acts as a multifunctional neuromodulator. It is packed into synaptic vesicles and released from synaptosomes by neuronal depolarization. Agmatine can stimulate alpha2-adrenergic and imidazoline receptors. Retroviral expression of human arginine decarboxylase reduces oxidative stress injury in mouse cortical astrocytes)
Source tissue: central nervous system; glial cell; neuron
Variants: agmatine-producing mouse cortical astrocytes were developed through transduction of the transformed heterologous human ADC gene
Cloning: gene ADC, functional overexpression from retroviral vector hADC pLXSN in murine cortical astrocytes leading to and astrocyte-protective effect of human arginine decarboxylase transduction against oxygen-glucose deprivation (OGD), overview
Names used: ADC

Sakanaka, M.; Sugiyama, Y.; Nara, M.; Kitakata, A.; Kurihara, S. Functional analysis of arginine decarboxylase gene speA of Bacteroides dorei by markerless gene deletion (2018), FEMS Microbiol. Lett., 365, fny003 .
Organisms: Phocaeicola dorei, Phocaeicola dorei JCM 13471
Protein: A0A076IP90 [Phocaeicola dorei, Phocaeicola dorei JCM 13471]
Natural substrates and products: L-arginine -> agmatine + CO2 [Phocaeicola dorei, Phocaeicola dorei JCM 13471]
Function: malfunction (mutant DELTAtdk/DELTAspeA strain MS531 shows a severe growth defect in polyamine-reduced medium. Disruption of polyamine biosynthetic genes including speA leads to delayed growth in various bacterial species. In contrast to the presence of intracellular spermidine as the sole polyamine in wild-type strain JCM 13471 and DELTA tdk mutant strain MS416, spermidine is barely detected in MS531. The remaining intracellular spermidine level in MS531 may be attributable to the spermidine import from polyamine-reduced medium via a predicted ATP-binding cassette transporter of spermidine, PotABCD) [Phocaeicola dorei]; physiological function (gene speA encodes a putative arginine decarboxylase, an enzyme necessary for spermidine biosynthesis in cells) [Phocaeicola dorei]
Variants: marker-less gene speA deletion by by double-crossover recombination, construction of a double knockout DELTAtdk/DELTAspeA mutant strain MS531 by knockout of gene speA in DELTAtdk strain MS416. DELTAtdk strains show 5-fluoro-2'-deoxyuridine resistance. Mutant DELTAtdk/DELTAspeA strain MS531 shows a severe growth defect in polyamine-reduced medium [Phocaeicola dorei]
Names used: SpeA [Phocaeicola dorei]

Loukanina, N.; Thorpe, T.A. Arginine and ornithine decarboxylases in embryogenic and non-embryogenic carrot cell suspensions (2008), In Vitro Cell. Dev. Biol. Plant, 44, 59-64 .
Organisms: Daucus carota
Natural substrates and products: L-arginine -> agmatine + CO2
Substrates and products: enzyme activity detection using radioactive-labeled substrate
Cofactors: pyridoxal 5'-phosphate
Function: metabolism (arginine decarboxylase is a key enzyme in the biosynthesis of putrescine and thus polyamines); ADC in vivo activity varies with auxin concentration in the medium, overview; physiological function (the enzyme is active during growth and somatic embryogenesis and contributes to polyamine biosynthesis, its activity lead to putrescine and, subsequently, to spermidine and spermine formation)
Source tissue: cell suspension culture (analysis of in vivo activity of arginine decarboxylase in three different cell lines of Daucus carota, namely N1 (embryogenic), F1 (non-embryogenic), and O3 (habituated and non-embryogenic), during growth and somatic embryogenesis. The enzyme activity in the presence of various levels of auxin (2,4-dichlorophenoxy acetic acid) is highest during periods of active cell division. During somatic embryo development, the enzyme activity is highest during globular stage formation. Stage-specific activity of ADC, overview); plant embryo (somatic)
Names used: ADC

Alam, M.; Srivastava, A.; Dutta, A.; Sau, A.K. Biochemical and biophysical studies of Helicobacter pylori arginine decarboxylase, an enzyme important for acid adaptation in host (2018), IUBMB Life, 70, 658-669 .
Organisms: Helicobacter pylori, Helicobacter pylori ATCC 700392 / 26695
Protein: HP_0422 (O25176) (i.e. Campylobacter pylori) [Helicobacter pylori, Helicobacter pylori ATCC 700392 / 26695]
Natural substrates and products: L-arginine -> agmatine + CO2 [Helicobacter pylori, Helicobacter pylori ATCC 700392 / 26695]
Substrates and products: difluoromethylornithine -> 1-(4-amino-5,5-difluoropentyl)guanidine + CO2 (over 90% activity compared to L-arginine) [Helicobacter pylori, Helicobacter pylori ATCC 700392 / 26695]; L-arginine -> agmatine + CO2 (preferred substrate) [Helicobacter pylori, Helicobacter pylori ATCC 700392 / 26695]; L-ornithine -> putrescine + CO2 (about 90% activity compared to L-arginine) [Helicobacter pylori, Helicobacter pylori ATCC 700392 / 26695]; N-omega-nitro-L-arginine methyl ester -> methyl formate + 1-(4-amino-5,5-difluoropentyl)guanidine + CO2 (over 80% activity compared to L-arginine) [Helicobacter pylori, Helicobacter pylori ATCC 700392 / 26695]
Cofactors: pyridoxal 5'-phosphate (the cofactor binding residues are conserved) [Helicobacter pylori]
Metals and ions: Mg2+ (required for catalysis, divalent metal ions are essential for activity, the metal binding residues are conserved) [Helicobacter pylori]
Inhibitors (-): alpha-difluoromethylarginine (DFMA, competitive inhibition) [Helicobacter pylori]
Ki: 0.118 mM for alpha-difluoromethylarginine (pH 7.4, 37°C) [Helicobacter pylori]
KM: steady-state kinetics [Helicobacter pylori]; 3.4 mM for L-arginine (pH 7.4, 37°C) [Helicobacter pylori]
kcat: 0.92 s-1 for L-arginine (pH 7.4, 37°C) [Helicobacter pylori]
Function: evolution (arginine decarboxylases belong to a family of fold III PLP (pyridoxal 5'-phosphate)-dependent decarboxylases) [Helicobacter pylori]; metabolism (L-arginine formed by ADC may be transported out from cytosol to extracellular milieu by a transporter protein, AdiC. The metabolism of L-arginine by ADC in Helicobacter pylori might be crucial for its survival in the acidic environment) [Helicobacter pylori]; Cys487, a conserved residue located at the active-site, is involved in the catalysis, with a pKa value of about 7.2. The homology model of the protein shows conserved alpha/beta TIM barrel and beta-sandwich domains, which are characteristic features of fold III decarboxylases. Cys487 has a marginal role in the stability. Helicobacter pylori ADC homology modeling and docking studies, overview [Helicobacter pylori]; physiological function (the metabolism of L-arginine by ADC in Helicobacter pylori might be crucial for its survival in the acidic environment. To neutralize the pH of the stomach, it transports L-arginine (+1 charge) into the cell and agmatine (+2 charge) out of the cell, which results in the export of 1 proton during each turnover and thus the bacteria can survive in the acidic environment) [Helicobacter pylori]
Localisation: cytosol [Helicobacter pylori]
Variants: C487A (site-directed mutagenesis, the mutant shows less than 10% of wild-type activity, but only slightly reduced temperature stability compared to wild-type) [Helicobacter pylori]
Subunits: hexamer (6 * 68000, about, recombinant His-tagged enzyme, SDS-PAGE) [Helicobacter pylori]
Molecular weight: 407000 Da (purified recombinant His-tagged enzyme, gel filtration) [Helicobacter pylori]
pH optimum: 8.5 [Helicobacter pylori]
pH range: 6.5-11 (activity range, profile overview) [Helicobacter pylori]
Temperature optimum: 50 °C [Helicobacter pylori]
Temperature range: 25-65 °C (activity range, profile overview) [Helicobacter pylori]
Thermal stability: 63.4 °C (Tm of recombinant enzyme mutant C487A) [Helicobacter pylori]; 65.8 °C (Tm of recombinant wild-type enzyme) [Helicobacter pylori]
Cloning: gene ADC, sequence comparisons, recombinant expression of His-tagged enzyme in Escherichia coli strain BL21 (DE3) [Helicobacter pylori]
Purification: recombinant His-tagged enzyme from Escherichia coli strain BL21 (DE3) by nickel affinity chromatography [Helicobacter pylori]
Application: drug development (the enzyme is a target for drug design) [Helicobacter pylori]
Names used: ADC [Helicobacter pylori]; HP0422 [Helicobacter pylori]

Lenis, Y.Y.; Johnson, G.A.; Wang, X.; Tang, W.W.; Dunlap, K.A.; Satterfield, M.C.; Wu, G.; Hansen, T.R.; Bazer, F.W. Functional roles of ornithine decarboxylase and arginine decarboxylase during the peri-implantation period of pregnancy in sheep (2018), J. Anim. Sci. Biotechnol., 9, 10 .
Organisms: Ovis aries
Protein: Rambouillet
Natural substrates and products: L-arginine -> agmatine + CO2
Function: malfunction (double knockdown of ODC1 (EC 4.1.1.17) and ADC (MAO-ODC1:ADC) results in two phenotypes of conceptuses (a or b): 33% of conceptuses appear to be morphologically and functionally normal (phenotype a) and 67% of the conceptuses present an abnormal morphology and functionality (phenotype b). Furthermore, MAO-ODC1:ADC (a) conceptuses have greater tissue concentrations of agmatine, putrescine, and spermidine than MAO control conceptuses, while AO-ODC1:ADC (b) conceptuses only have greater tissue concentrations of agmatine. Uterine flushes from ewes with MAO-ODC1:ADC (a) have greater amounts of arginine, aspartate, tyrosine, citrulline, lysine, phenylalanine, isoleucine, leucine, and glutamine, while uterine flushes of ewes with MAO-ODC1:ADC (b) conceptuses have lower amount of putrescine, spermidine, spermine, alanine, aspartate, glutamine, tyrosine, phenylalanine, isoleucine, leucine, and lysine. In vivo knockdown of translation of ODC1 and ADC mRNAs individually and in combination affects the abundance of polyamines in the uterine lumen); physiological function (functional roles of ornithine decarboxylase (EC 4.1.1.17) and arginine decarboxylase during the peri-implantation period of pregnancy in sheep. Polyamines stimulate DNA transcription and mRNA translation for protein synthesis in trophectoderm cells, as well as proliferation and migration of cells. Therefore, they are essential for development and survival of conceptuses (embryo/fetus and placenta). The ovine conceptus produces polyamines via classical and non-classical pathways. In the classical pathway, arginine (Arg) is transformed into ornithine, which is then decarboxylated by ornithine decarboxylase (ODC1) to produce putrescine which is the substrate for the production of spermidine and spermine. In the non-classical pathway, Arg is converted to agmatine (Agm) by arginine decarboxylase (ADC), and Agm is converted to putrescine by agmatinase (AGMAT))
Source tissue: embryo; fetus; placenta; trophectoderm
Variants: in vivo knockdown of translation of ODC1 (EC 4.1.1.17) and ADC mRNAs individually and in combination. Double knockdown of ODC1 and ADC (MAO-ODC1:ADC) results in two phenotypes (a or b) of conceptuses: 33% of conceptuses appear to be morphologically and functionally normal (phenotype a) and 67% of the conceptuses present an abnormal morphology and functionality (phenotype b). Furthermore, MAO-ODC1:ADC (a) conceptuses have greater tissue concentrations of agmatine, putrescine, and spermidine than MAO control conceptuses, while AO-ODC1:ADC (b) conceptuses only have greater tissue concentrations of agmatine. Uterine flushes from ewes with MAO-ODC1:ADC (a) have greater amounts of arginine, aspartate, tyrosine, citrulline, lysine, phenylalanine, isoleucine, leucine, and glutamine, while uterine flushes of ewes with MAO-ODC1:ADC (b) conceptuses have lower amount of putrescine, spermidine, spermine, alanine, aspartate, glutamine, tyrosine, phenylalanine, isoleucine, leucine, and lysine. Phenotypes, overview
Names used: ADC

Kera, K.; Nagayama, T.; Nanatani, K.; Saeki-Yamoto, C.; Tominaga, A.; Souma, S.; Miura, N.; Takeda, K.; Kayamori, S.; Ando, E.; Higashi, K.; Igarashi, K.; Uozumi, N. Reduction of spermidine content resulting from inactivation of two arginine decarboxylases increases biofilm formation in Synechocystis sp. strain PCC 6803 (2018), J. Bacteriol., 200, pii: e00664-17 .
Organisms: Synechocystis sp. PCC 6803
Protein: speA2 (P72587), speA1 (P74576)
Natural substrates and products: L-arginine -> agmatine + CO2
Substrates and products: purified recombinant isozyme Adc2 shows high arginine decarboxylase activity compared to purified isozyme Adc1; purified recombinant isozyme Adc2 shows high arginine decarboxylase activity compared to purified isozyme Adc1. The absolute activity of Adc1, in absence of salt, is extremely low
Cofactors: pyridoxal 5'-phosphate
Metals and ions: NaCl (Adc1 exhibits a 2.9fold and 2.2fold increase in activity in buffer containing 250 mM NaCl and 500 mM NaCl, respectively, compared to salt-free buffer. The NaCl-stimulation of the activities of Adc1 and Adc2 might account for the increase in agmatine concentration in Synechocystis under high salt conditions in vivo); NaCl (Adc2 exhibits a 14fold and 13fold increase in activity in buffer containing 250 mM NaCl and 500 mM NaCl, respectively, compared to salt-free buffer. The NaCl-stimulation of the activities of Adc1 and Adc2 might account for the increase in agmatine concentration in Synechocystis under high salt conditions in vivo)
Function: malfunction (inactivation of two arginine decarboxylases results in reduction of spermidine content and increases biofilm formation in Synechocystis sp. strain PCC 6803. Disruption of the adc genes in Synechocystis results in formation of biofilms even under non-stress conditions, e.g. the absence of salt, while salt stress decreases polyamine content in Synechocystis); malfunction (inactivation of two arginine decarboxylases results in reduction of spermidine content and increases biofilm formation in Synechocystis sp. strain PCC 6803. Disruption of the adc genes in Synechocystis results in formation of biofilms even under non-stress conditions, e.g. the absence of salt, while salt stress decreases the polyamine content in Synechocystis); metabolism (bacteria and plants possess an alternative pathway for putrescine biosynthesis from arginine through the action of arginine decarboxylase (Adc) catalyzing the initial step. The product of that reaction, agmatine, is subsequently converted to putrescine, spermidine, and spermine via a series of steps in the polyamine synthetic pathway. The two arginine decarboxylases, isozymes Adc1 and Adc2, possess function in the polyamine synthesis pathway, there is a negative correlation between biofilm formation and polyamine content); physiological function (of the two isozymes in Synechocystis sp. PCC 6803, Adc2 has high arginine decarboxylase activity, whereas Adc1 is much less active); physiological function (of the two isozymes in Synechocystis sp. PCC 6803, Adc2 has high arginine decarboxylase activity, whereas Adc1 is much less active. Adc2 is the major arginine decarboxylase, Adc2 activity leads to inhibition of biofilm formation)
Expression: no effect of NaCl at 0.5 M on the expression of adc1; no effect of NaCl at 0.5 M on the expression of adc2
Subunits: x * 74500, about, sequence calcualtion of His-tagged isozyme Adc1; x * 78200, about, sequence calcualtion of His-tagged isozyme Adc2
pH optimum: 7; 8
Cloning: gene ADC1, semi-quantitative RT-PCR enzyme expression analysis, Adc1 shows constitutive expression, recombinant expression of His-tagged isozyme in Escherichia coli; gene ADC2, semi-quantitative RT-PCR enzyme expression analysis, Adc2 shows constitutive expression, recombinant expression of His-tagged isozyme in Escherichia coli
Purification: recombinant His-tagged isozyme Adc1 from Escherichia coli by nickel affinity chromatography to homogeneity. Possible occurrence of N-terminal or C-terminal degradation of Adc1 during purification; recombinant His-tagged isozyme Adc2 from Escherichia coli by nickel affinity chromatography to homogeneity. Possible occurrence of N-terminal or C-terminal degradation of Adc2 during purification
Names used: ADC1; ADC2

Huang, X.S.; Zhang, Q.; Zhu, D.; Fu, X.; Wang, M.; Zhang, Q.; Moriguchi, T.; Liu, J.H. ICE1 of Poncirus trifoliata functions in cold tolerance by modulating polyamine levels through interacting with arginine decarboxylase (2015), J. Exp. Bot., 66, 3259-3274 .
Organisms: Citrus limon, Citrus trifoliata, Nicotiana tabacum
Protein: ADC (F6KDF0) [Citrus trifoliata]; LOC107796783 (Q9LDM9), Q9M7K9 [Nicotiana tabacum]
Natural substrates and products: L-arginine -> agmatine + CO2 [Citrus limon, Citrus trifoliata, Nicotiana tabacum]
Cofactors: pyridoxal 5'-phosphate [Citrus limon, Citrus trifoliata, Nicotiana tabacum]
Function: protein-protein interaction analysis confirming the interaction between transcription factor PtrICE1 and NtADC1 [Nicotiana tabacum]; protein-protein interaction analysis confirming the interaction between transcription factor PtrICE1 and NtADC2 [Nicotiana tabacum]; protein-protein interaction analysis confirming the interaction between transcription factor PtrICE1 and PtADC [Citrus trifoliata]; physiological function (the enzyme plays a role in cold tolerance in Poncirus trifoliata. ADC is a key enzyme responsible for the synthesis of putrescine) [Citrus limon, Citrus trifoliata, Nicotiana tabacum]
Expression: up-regulated (ICE1 (inducer of CBF expression 1) encodes a MYC-like basic helix-loop-helix transcription factor that acts as a central regulator of cold response. Yeast two-hybrid screening reveals that 21 proteins belong to the PtrICE1 interactome, in which PtADC (arginine decarboxylase) is confirmed as a bona fide protein interacting with PtrICE1 (nuclear localization). Transcript levels of ADC genes in the transgenic lines are slightly elevated under normal growth conditions but substantially increased under cold conditions, consistent with changes in free polyamine levels) [Citrus trifoliata]; up-regulated (transcription factor ICE1 from Poncirus trifoliata, PtICE1 (inducer of CBF expression 1) is a MYC-like basic helix-loop-helix transcription factor that acts as a central regulator of cold response. Transcript levels of ADC genes in the transgenic Nicotiana tabacum lines are slightly elevated under normal growth condition but substantially increased under cold conditions, consistent with changes in free polyamine levels) [Nicotiana tabacum]; up-regulated (transcription factor ICE1 from Poncirus trifoliata, PtICE1 (inducer of CBF expression 1) is a MYC-like basic helix-loop-helix transcription factor that acts as a central regulator of cold response. Transcript levels of ADC genes in the transgenic Nicotiana tabacum lines are slightly elevated under normal growth condition but substantially increased under cold conditions, consistent with changes in free polyamine levels. Expression patterns of NtADC1 and NtADC2 in wild-type and transgenic tobacco lines before and after cold stress, overview) [Nicotiana tabacum]; up-regulated (transcription factor ICE1 from Poncirus trifoliata, PtICE1 (inducer of CBF expression 1) is a MYC-like basic helix-loop-helix transcription factor that acts as a central regulator of cold response. Transcript levels of Citrus limon ADC gene in the transgenic lines are slightly elevated under normal growth condition but substantially increased under cold conditions, consistent with changes in free polyamine levels. Expression patterns of ClADC in lemon wild-type and transgenic lines before and after 5 h of cold stress, overview) [Citrus limon]
Source tissue: leaf [Citrus limon, Nicotiana tabacum]
Cloning: gene ADC, quantitative real-time PCR expression analysis [Citrus limon]; gene ADC, quantitative real-time PCR expression analysis, recombinant expression of C-terminally YFP-tagged enzyme in Nicotiana benthamiana leaves via transformation method with Agrobacterium tumefaciens strain EHA105, coexpression with transcription factor ICE1 from Poncirus trifoliata [Citrus trifoliata]; gene ADC1, quantitative real-time PCR expression analysis [Nicotiana tabacum]; gene ADC2, quantitative real-time PCR expression analysis [Nicotiana tabacum]
Names used: ADC [Citrus limon, Citrus trifoliata, Nicotiana tabacum]; ADC1 [Nicotiana tabacum]; ADC2 [Nicotiana tabacum]; ClADC [Citrus limon]; NtADC1 [Nicotiana tabacum]; NtADC2 [Nicotiana tabacum]; PtADC [Citrus trifoliata]

Sun, X.; Song, W.; Liu, L. Enzymatic production of agmatine by recombinant arginine decarboxylase (2015), J. Mol. Catal. B, 121, 1-8 .
Organisms: Escherichia coli
Protein: speA (P21170)
Natural substrates and products: L-arginine -> agmatine + CO2
Substrates and products: L-arginine -> agmatine + CO2
Cofactors: pyridoxal 5'-phosphate dependent on
Metals and ions: Mg2+ required, best at 4 mM in vivo assay, 88% activation of recombinant enzyme at 4 mM; Mn2+ 32% activation of recombinant enzyme at 4 mM; no activation by Ca2+ at 4 mM
Inhibitors (-): Cu2+ 87% inhibition at 4 mM, complete inhibition at 8 mM; Fe2+ 80% inhibition at 4 mM; Zn2+ 97% inhibition at 4 mM, complete inhibition at 8 mM
Source tissue: method optimization, overview. Optimum conditions for agmatine production of the recombinant enzyme in vivo are 3.5 g/l intact cells, 4 mM Mg2+, 30 mM pyridoxal 5'-phosphate, pH 7, 37°C. SOC medium is optimal for ADC production compared to others
Subunits: x * 70000, recombinant enzyme, SDS-PAGE
Temperature optimum: 50
pH stability: 6 9 stable at, purified recombinant enzyme, 1 h, over 80% activity remaining
Cloning: gene speA, recombinant overexpression of the enzyme in a soluble and active form in Escherichia coli strain BL21(DE3), method optimization leading to significant improvement of the production of agmatine. Method optimization, optimum conditions for agmatine production of the recombinant enzyme in vivo are 3.5 g/l intact cells, 4 mM Mg2+, 30 mM pyridoxal-5'-phosphate, pH 7, 37°C, method validation, overview. The specific activity of the overexpressing cell extract is 0.21 U/mg, which is 6.6fold higher than that of the BL21 cells not containing the overexpression plasmid Escherichia coli
Purification: recombinant enzyme 12.4fold from Escherichia coli strain BL21(DE3) by ammonium sulfate fractionation and dialysis Escherichia coli
Names used: ADC; Biosynthetic arginine decarboxylase UniProt; SpeA
KM (mM): 0.03 L-arginine pH 7.5, 40°C, recombinant enzyme
Specific activity (µmol/min/mg): 0.53 crude recombinant enzyme in transformed cells, pH 7.5, 40°C; 2.6 purified recombinant enzyme, pH 7.5, 40°C
Temperature Range [°C]: 30 70 over 70% of maximal activity within this range, profile overview
Temperature Stability [°C]: 20 40 stable at, the purified recombinant enzyme is stable only up to 40°C with 78.6% of the activity remaining after a 1 h incubation at 40°C. Incubation at temperatures above this causes a rapid drop in activity; 50 purified recombinant enzyme, 1 h, inactivation
pH Optimum: 7.5
pH Range: 6 8 over 70% of maximal activity within this range, profile overview

Rossi, F.R.; Marina, M.; Pieckenstain, F.L. Role of arginine decarboxylase (ADC) in Arabidopsis thaliana defence against the pathogenic bacterium Pseudomonas viridiflava (2015), Plant Biol., 17, 831-839 .
Organisms: Arabidopsis thaliana, Arabidopsis thaliana Col-0
Protein: ADC2 (O23141), ADC1 (Q9SI64) [Arabidopsis thaliana, Arabidopsis thaliana Col-0]
Natural substrates and products: L-arginine -> agmatine + CO2 [Arabidopsis thaliana, Arabidopsis thaliana Col-0]
Cofactors: pyridoxal 5'-phosphate [Arabidopsis thaliana]
Function: malfunction (adc2 mutants show increased basal expression of salicylic acid and jasmonic acid-dependent PR genes. Simultaneous knockout of both AtADC genes leads to a lethal phenotype. Pseudomonas viridiflava strain Pvalb8 does not affect ADC activity of wild-type plants, but causes a 50% decrease in ADC activity of adc1-3 mutants. In contrast, Pseudomonas viridiflava strain Pvalb8 infection enhances ADC activity of adc2-3 1.3fold. The lack of a functional ADC1 or ADC2 gene does not affect Pseudomonas viridiflava propagation in Arabidopsis thaliana plants. Altered free and conjugated polyamine levels of wild-type Col-0 Arabidopsis thaliana and adc mutants in response to Pseudomonas viridiflava infection, overview) [Arabidopsis thaliana]; malfunction (pathogen-induced putrescine accumulation is blocked in adc1 mutants. Simultaneous knockout of both AtADC genes leads to a lethal phenotype. Pseudomonas viridiflava strain Pvalb8 does not affect ADC activity of wild-type plants, but causes a 50% decrease in ADC activity of adc1-3 mutants. In contrast, Pseudomonas viridiflava strain Pvalb8 infection enhances ADC activity of adc2-3 1.3fold. The lack of a functional ADC1 or ADC2 gene does not affect Pseudomonas viridiflava propagation in Arabidopsis thaliana plants. Altered free and conjugated polyamine levels of wild-type Col-0 Arabidopsis thaliana and adc mutants in response to Pseudomonas viridiflava infection, overview) [Arabidopsis thaliana]; physiological function (in Arabidopsis thaliana, putrescine is synthesised exclusively by arginine decarboxylase (ADC) catalyzing decarboxylation of arginine. Arginine decarboxylase exists as two isoforms (ADC1 and 2) that are differentially regulated by abiotic stimuli and that play a role in defence against pathogens and participate in Arabidopsis defence against Pseudomonas viridiflava. ADC2 contributes to a much higher extent than ADC1 to basal ADC activity and putrescine biosynthesis) [Arabidopsis thaliana]
Expression: up-regulated (as opposed to wild-type plants, bacterial infection with Pseudomonas viridiflava strain Pvalb8 increases ADC2 expression and ADC activity in adc1 mutants, which can counterbalance the lack of ADC1. High osmolarity, drought, salinity and wounding induce ADC2 expression. In non-inoculated adc mutants, the lack of each ADC isoform has no effect on expression of the other isoforms. Infection of the adc2-3 mutant also caused a several fold increase in ADC1 expression at both times after inoculation) [Arabidopsis thaliana]; up-regulated (bacterial infection induces putrescine accumulation and ADC1 expression in wild-type plants, but pathogen-induced putrescine accumulation is blocked in adc1 mutant. In non-inoculated adc mutants, the lack of each ADC isoform has no effect on expression of the other isoforms. Infection of the adc2-3 mutant also causes a several fold increase in ADC1 expression at both times after inoculation) [Arabidopsis thaliana]
Source tissue: leaf [Arabidopsis thaliana]; in non-infected wild-type plants, isozyme ADC2 expression is much higher than ADC1 expression. ADC2 expression is strongly associated with seed germination, root and leaf development [Arabidopsis thaliana]; the ADC1 promoter activity is low during vegetative development. In non-infected wild-type plants, isozyme ADC2 expression is much higher than ADC1 expression [Arabidopsis thaliana]; root [Arabidopsis thaliana]; seed [Arabidopsis thaliana]
Variants: construction of an ADC1 null mutant by T-DNA insertion. As opposed to wild-type plants, bacterial infection with Pseudomonas viridiflava strain Pvalb8 increases ADC2 expression and ADC activity in adc1 mutants, which can counterbalance the lack of ADC1. ADC1 expression in adc2-3 mutants is similar to wild-type plants, and ADC2 expression in adc1-3 mutants is also similar to wild-type plants [Arabidopsis thaliana]; construction of an ADC2 null mutant by T-DNA insertion. ADC1 expression in adc2-3 mutants is similar to wild-type plants, and ADC2 expression in adc1-3 mutants is also similar to wild-type plants [Arabidopsis thaliana]
pH optimum: 7.5 (assay at) [Arabidopsis thaliana]
Temperature optimum: 37 °C (assay at) [Arabidopsis thaliana]
Cloning: gene ADC1, quantitative real-time PCR isozyme expression analysis [Arabidopsis thaliana]; gene ADC2, quantitative real-time PCR isozyme expression analysis [Arabidopsis thaliana]
Names used: ADC [Arabidopsis thaliana]; ADC1 [Arabidopsis thaliana]; ADC2 [Arabidopsis thaliana]; ATADC1 [Arabidopsis thaliana]; AtADC2 [Arabidopsis thaliana]